Tea2 microtubule plus-end tracking complex
Organism: Schizosaccharomyces pombe 972h-
Complex Portal accession: CPX-26644

Kinesin motor complex which acts as a microtubule plus-end tracking (MPET) system crucial for establishing cell polarity by asymmetrically transporting polarity markers to the cellular cortex.

Properties: The complex may be formed via multivalent low-affinity interactions between disordered protein regions and the microtubule ends may act as platforms where multivalent interactions condense microtubule-associated proteins into large complexes.

Gene Ontology: cortical microtubule plus-end (GO:1903754); establishment or maintenance of cell polarity (GO:0007163); microtubule plus-end binding (GO:0051010)

Components:
- tip1 (Tip elongation protein 1, UniProt P79065)
- mal3 (Microtubule integrity protein mal3, UniProt Q10113)
- tea2 (Kinesin-like protein tea2, UniProt Q1MTQ1)

Evidence: physical interaction evidence used in manual assertion (ECO:0000353); intact:EBI-15673962
References: PMID 36536175, PMID 18059460